methylmalonyl-CoA mutase
EC 5.4.99.2
Class: Isomerases > Intramolecular transferases > Transferring other groups
Systematic name: (R)-methylmalonyl-CoA CoA-carbonylmutase
Also called: methylmalonyl-CoA CoA-carbonyl mutase; methylmalonyl coenzyme A mutase; methylmalonyl coenzyme A carbonylmutase; (S)-methylmalonyl-CoA mutase; (R)-2-methyl-3-oxopropanoyl-CoA CoA-carbonylmutase [incorrect]

[Reaction]
* (R)-methylmalonyl-CoA = succinyl-CoA

[Reactions in KEGG]
* (R)-Methylmalonyl-CoA <=> Succinyl-CoA (R00833)

[Substrates]
* (R)-methylmalonyl-CoA

[Products]
* succinyl-CoA

[Pathways]
* Valine, leucine and isoleucine degradation (map00280)
* Glyoxylate and dicarboxylate metabolism (map00630)
* Propanoate metabolism (map00640)
* Carbon fixation pathways in prokaryotes (map00720)
* Metabolic pathways (map01100)
* Microbial metabolism in diverse environments (map01120)

[Comment]
* Requires a cobamide coenzyme.

[Orthologs]
* methylmalonyl-CoA mutase, C-terminal domain (mcmA2, K01849)
* methylmalonyl-CoA mutase, N-terminal domain (mcmA1, K01848)
* methylmalonyl-CoA mutase (MUT, K01847): human MMUT; E. coli scpA

[History]
* EC 5.4.99.2 created 1961, modified 1983

[References]
* Barker HA. Coenzyme B12-dependent mutases causing carbon chain rearrangements. In: Boyer PD (ed). The Enzymes. 3rd ed. Vol. 6. New York: Academic Press; 1972. p. 509-537.
